MNXR192357: R07389

Reaction: CDP-choline (MNXM1103046) + 1-O-alkyl-2-acyl-sn-glycerol (MNXM741340) = CMP (MNXM1103302) + 1-Radyl-2-acyl-sn-glycero-3-phosphocholine (MNXM1105955) + H(+) (MNXM1)
Mass and charge balanced.
Compounds:
- CDP-choline (MNXM1103046; chebi:58779), C14H25N4O11P2, charge -1, SMILES C[N+](C)(C)CCOP(=O)([O-])OP(=O)([O-])OC[C@H]1O[C@@H](N2C=CC(N)=NC2=O)[C@H](O)[C@@H]1O
- 1-O-alkyl-2-acyl-sn-glycerol (MNXM741340; chebi:52595), C4H6O4*2, charge 0, SMILES [*]OC[C@H](CO)OC([*])=O
- CMP (MNXM1103302; chebi:60377), C9H12N3O8P, charge -2, SMILES NC1=NC(=O)N([C@@H]2O[C@H](COP(=O)([O-])[O-])[C@@H](O)[C@H]2O)C=C1
- 1-Radyl-2-acyl-sn-glycero-3-phosphocholine (MNXM1105955; seedM:cpd12678), C9H18NO7P*2, charge 0, SMILES [*]OC[C@H](COP(=O)([O-])OCC[N+](C)(C)C)OC([*])=O
- H(+) (MNXM1; mnx:PROTON), H, charge 1, SMILES [H+]
EC numbers: 2.7.8.2 (diacylglycerol cholinephosphotransferase)

The same reaction in each source database:
- ModelSEED rxn07266 (R07389): CDPcholine + 1-Alkyl-2-acylglycerol = CMP + H+ + 1-Radyl-2-acyl-sn-glycero-3-phosphocholine
